MNXR197804: N5-(L-1-carboxyethyl)-L-ornithine:NADP+ oxidoreductase (L-ornithine-forming)

Reaction: N(5)-[1(S)-1-carboxyethyl]-L-ornithine (MNXM1371671) + NADP(+) (MNXM5) + H2O (WATER) = H(+) (MNXM1) + pyruvate (MNXM23) + NADPH (MNXM738702) + L-ornithine (MNXM741175)
Mass and charge balanced.
Compounds:
- N(5)-[1(S)-1-carboxyethyl]-L-ornithine (MNXM1371671; chebi:57889), C8H16N2O4, charge 0, SMILES C[C@H]([NH2+]CCC[C@H]([NH3+])C(=O)[O-])C(=O)[O-]
- NADP(+) (MNXM5; chebi:58349), C21H25N7O17P3, charge -3, SMILES NC(=O)C1=CC=C[N+]([C@@H]2O[C@H](COP(=O)([O-])OP(=O)([O-])OC[C@H]3O[C@@H](N4C=NC5=C4N=CN=C5N)[C@H](OP(=O)([O-])[O-])[C@@H]3O)[C@@H](O)[C@H]2O)=C1
- H2O (WATER; mnx:WATER), H2O, charge 0, SMILES [H]O[H]
- H(+) (MNXM1; mnx:PROTON), H, charge 1, SMILES [H+]
- pyruvate (MNXM23; chebi:15361), C3H3O3, charge -1, SMILES CC(=O)C(=O)[O-]
- NADPH (MNXM738702; chebi:57783), C21H26N7O17P3, charge -4, SMILES NC(=O)C1=CN([C@@H]2O[C@H](COP(=O)([O-])OP(=O)([O-])OC[C@H]3O[C@@H](N4C=NC5=C4N=CN=C5N)[C@H](OP(=O)([O-])[O-])[C@@H]3O)[C@@H](O)[C@H]2O)C=CC1
- L-ornithine (MNXM741175; chebi:46911), C5H13N2O2, charge 1, SMILES [NH3+]CCC[C@H]([NH3+])C(=O)[O-]
EC numbers: 1.5.1.24 (N(5)-(carboxyethyl)ornithine synthase)

The same reaction in each source database:
- KEGG R00666 (N5-(L-1-carboxyethyl)-L-ornithine:NADP+ oxidoreductase (L-ornithine-forming)): N5-(L-1-Carboxyethyl)-L-ornithine + NADP+ + H2O <=> L-Ornithine + Pyruvate + NADPH + H+
- Rhea 18661: N(5)-[1(S)-1-carboxyethyl]-L-ornithine + NADP(+) + H2O = L-ornithine + pyruvate + NADPH + H(+)
- SABIO-RK 1046: H2O + NADP+ + N5-(L-1-Carboxyethyl)-L-ornithine = Pyruvate + H+ + NADPH + L-Ornithine
- ModelSEED rxn00466 (N5-(L-1-carboxyethyl)-L-ornithine:NADP+ oxidoreductase (L-ornithine-dorming); (L-ornithine-dorming); 5-N-(L-1-carboxyethyl)-L-ornithine:NADP+ oxidoreductase (L-ornithine-forming); N5-(L-1-carboxyethyl)-L-ornithine:NADP+ oxidoreductase; N5-(L-1-carboxyethyl)-L-ornithine:NADP+ oxidoreductase (L-ornithine-forming); N5-(carboxyethyl)ornithine synthase; R00666): H2O + NADP + N5-(L-1-Carboxyethyl)-L-ornithine = NADPH + Pyruvate + Ornithine + H+
